trametinib (part 1 of 4)
Homo sapiens, Comparative Toxicogenomics Database, MeSH C560077

Trametinib results in decreased phosphorylation of protein:
- MAPK1, MAPK3, RB1, RPS6KB1 (PMID 22733540)

Trametinib results in increased phosphorylation of protein:
- AKT1 (PMID 22733540)
- STAT3 (PMID 33035574)

Trametinib results in increased expression of protein:
- BCL2L11 (PMID 22733540)
- NGFR (PMID 30339727)

Trametinib results in decreased expression of protein:
- MYC (PMID 22733540)
- SQSTM1 (PMID 30339727)

Interactions in context:
- [sotorasib co-treated with trametinib co-treated with NVP-BKM120] results in decreased expression of AADACP1 mRNA (PMID 36139627)
- [sotorasib co-treated with trametinib co-treated with NVP-BKM120] results in increased expression of AADAT mRNA (PMID 36139627)
- [sotorasib co-treated with trametinib co-treated with NVP-BKM120] results in increased expression of AATBC mRNA (PMID 36139627)
- [sotorasib co-treated with trametinib co-treated with NVP-BKM120] results in increased expression of ABHD11 mRNA (PMID 36139627)
- trametinib affects the reaction [[BRAF protein affects the susceptibility to Vemurafenib] which affects the expression of ACACA mRNA] (PMID 29950559)
- [sotorasib co-treated with trametinib co-treated with NVP-BKM120] results in decreased expression of ACHE mRNA (PMID 36139627)
- trametinib affects the reaction [[BRAF protein affects the susceptibility to Vemurafenib] which affects the expression of ACLY mRNA] (PMID 29950559)
- [sotorasib co-treated with trametinib co-treated with NVP-BKM120] results in decreased expression of ACP7 mRNA (PMID 36139627)
- [sotorasib co-treated with trametinib co-treated with NVP-BKM120] results in increased expression of ACSL5 mRNA (PMID 36139627)
- [sotorasib co-treated with trametinib co-treated with NVP-BKM120] results in decreased expression of ACSM3 mRNA (PMID 36139627)
- [sotorasib co-treated with trametinib co-treated with NVP-BKM120] results in increased expression of ACTA2 mRNA (PMID 36139627)
- [sotorasib co-treated with trametinib co-treated with NVP-BKM120] results in decreased expression of ACTBL2 mRNA (PMID 36139627)
- [sotorasib co-treated with trametinib co-treated with NVP-BKM120] results in increased expression of ACY3 mRNA (PMID 36139627)
- [sotorasib co-treated with trametinib co-treated with NVP-BKM120] results in decreased expression of ADAMTS1 mRNA (PMID 36139627)
- [sotorasib co-treated with trametinib co-treated with NVP-BKM120] results in decreased expression of ADAMTS16 mRNA (PMID 36139627)
- [sotorasib co-treated with trametinib co-treated with NVP-BKM120] results in decreased expression of ADAMTS4 mRNA (PMID 36139627)
- [sotorasib co-treated with trametinib co-treated with NVP-BKM120] results in increased expression of ADAMTS6 mRNA (PMID 36139627)
- [sotorasib co-treated with trametinib co-treated with NVP-BKM120] results in decreased expression of ADGRG1 mRNA (PMID 36139627)
- [sotorasib co-treated with trametinib co-treated with NVP-BKM120] results in increased expression of ADGRL3 mRNA (PMID 36139627)
- [sotorasib co-treated with trametinib co-treated with NVP-BKM120] results in increased expression of ADNP-AS1 mRNA (PMID 36139627)
- [sotorasib co-treated with trametinib co-treated with NVP-BKM120] results in decreased expression of ADRB2 mRNA (PMID 36139627)
- [sotorasib co-treated with trametinib co-treated with NVP-BKM120] results in decreased expression of AFAP1-AS1 mRNA (PMID 36139627)
- [sotorasib co-treated with trametinib co-treated with NVP-BKM120] results in decreased expression of AFAP1L1 mRNA (PMID 36139627)
- [sotorasib co-treated with trametinib co-treated with NVP-BKM120] results in increased expression of AGR2 mRNA (PMID 36139627)
- [sotorasib co-treated with trametinib co-treated with NVP-BKM120] results in increased expression of AKAP5 mRNA (PMID 36139627)
- [sotorasib co-treated with trametinib co-treated with NVP-BKM120] results in decreased expression of AKNA mRNA (PMID 36139627)
- [omipalisib co-treated with trametinib] results in decreased phosphorylation of AKT1 protein (PMID 22733540)
- [sotorasib co-treated with trametinib co-treated with NVP-BKM120] results in decreased expression of AKT3 mRNA (PMID 36139627)
- [trametinib co-treated with 6-bromoindirubin-3'-oxime] results in increased expression of ALDH1 protein (PMID 37116855)
- XAV939 inhibits the reaction [[trametinib co-treated with 6-bromoindirubin-3'-oxime] results in increased expression of ALDH1 protein] (PMID 37116855)
- [sotorasib co-treated with trametinib co-treated with NVP-BKM120] results in increased expression of ALDH1A2 mRNA (PMID 36139627)
- [sotorasib co-treated with trametinib co-treated with NVP-BKM120] results in decreased expression of ALDOC mRNA (PMID 36139627)
- [sotorasib co-treated with trametinib co-treated with NVP-BKM120] results in decreased expression of ALOXE3 mRNA (PMID 36139627)
- [sotorasib co-treated with trametinib co-treated with NVP-BKM120] results in increased expression of ALPG mRNA (PMID 36139627)
- [sotorasib co-treated with trametinib co-treated with NVP-BKM120] results in decreased expression of AMN1 mRNA (PMID 36139627)
- [sotorasib co-treated with trametinib co-treated with NVP-BKM120] results in decreased expression of AMPD3 mRNA (PMID 36139627)
- [sotorasib co-treated with trametinib co-treated with NVP-BKM120] results in decreased expression of ANG mRNA (PMID 36139627)
- [sotorasib co-treated with trametinib co-treated with NVP-BKM120] results in decreased expression of ANGPTL4 mRNA (PMID 36139627)
- [sotorasib co-treated with trametinib co-treated with NVP-BKM120] results in decreased expression of ANK3 mRNA (PMID 36139627)
- [sotorasib co-treated with trametinib co-treated with NVP-BKM120] results in increased expression of ANKEF1 mRNA (PMID 36139627)
- [sotorasib co-treated with trametinib co-treated with NVP-BKM120] results in increased expression of ANKRD2 mRNA (PMID 36139627)
- [sotorasib co-treated with trametinib co-treated with NVP-BKM120] results in decreased expression of ANKRD24 mRNA (PMID 36139627)
- [sotorasib co-treated with trametinib co-treated with NVP-BKM120] results in decreased expression of ANKRD37 mRNA (PMID 36139627)
- [sotorasib co-treated with trametinib co-treated with NVP-BKM120] results in increased expression of ANKRD65 mRNA (PMID 36139627)
- [sotorasib co-treated with trametinib co-treated with NVP-BKM120] results in decreased expression of ANO7 mRNA (PMID 36139627)
- [sotorasib co-treated with trametinib co-treated with NVP-BKM120] results in decreased expression of ANPEP mRNA (PMID 36139627)
- [sotorasib co-treated with trametinib co-treated with NVP-BKM120] results in increased expression of ANXA2R-AS1 mRNA (PMID 36139627)
- [sotorasib co-treated with trametinib co-treated with NVP-BKM120] results in decreased expression of AOC3 mRNA (PMID 36139627)
- [sotorasib co-treated with trametinib co-treated with NVP-BKM120] results in decreased expression of APLN mRNA (PMID 36139627)
- [sotorasib co-treated with trametinib co-treated with NVP-BKM120] results in increased expression of APOBR mRNA (PMID 36139627)
- [sotorasib co-treated with trametinib co-treated with NVP-BKM120] results in increased expression of APOL1 mRNA (PMID 36139627)
- [sotorasib co-treated with trametinib co-treated with NVP-BKM120] results in increased expression of APOL3 mRNA (PMID 36139627)
- [sotorasib co-treated with trametinib co-treated with NVP-BKM120] results in decreased expression of ARFGEF3 mRNA (PMID 36139627)
- [sotorasib co-treated with trametinib co-treated with NVP-BKM120] results in decreased expression of ARHGAP31 mRNA (PMID 36139627)
- [sotorasib co-treated with trametinib co-treated with NVP-BKM120] results in decreased expression of ARHGAP8 mRNA (PMID 36139627)
- [sotorasib co-treated with trametinib co-treated with NVP-BKM120] results in increased expression of ARHGEF17-AS1 mRNA (PMID 36139627)
- [sotorasib co-treated with trametinib co-treated with NVP-BKM120] results in increased expression of ARMH1 mRNA (PMID 36139627)
- [sotorasib co-treated with trametinib co-treated with NVP-BKM120] results in increased expression of ASAH1-AS1 mRNA (PMID 36139627)
- [sotorasib co-treated with trametinib co-treated with NVP-BKM120] results in decreased expression of ATAD3C mRNA (PMID 36139627)
- [sotorasib co-treated with trametinib co-treated with NVP-BKM120] results in decreased expression of ATG9B mRNA (PMID 36139627)
- [sotorasib co-treated with trametinib co-treated with NVP-BKM120] results in increased expression of ATP10D mRNA (PMID 36139627)
- [sotorasib co-treated with trametinib co-treated with NVP-BKM120] results in decreased expression of ATP13A3 mRNA (PMID 36139627)
- [sotorasib co-treated with trametinib co-treated with NVP-BKM120] results in decreased expression of ATP2A3 mRNA (PMID 36139627)
- [sotorasib co-treated with trametinib co-treated with NVP-BKM120] results in decreased expression of ATP6V0D2 mRNA (PMID 36139627)
- [sotorasib co-treated with trametinib co-treated with NVP-BKM120] results in increased expression of AVIL mRNA (PMID 36139627)
- [sotorasib co-treated with trametinib co-treated with NVP-BKM120] results in increased expression of B4GAT1-DT mRNA (PMID 36139627)
- [sotorasib co-treated with trametinib co-treated with NVP-BKM120] results in decreased expression of BACH2 mRNA (PMID 36139627)
- [sotorasib co-treated with trametinib co-treated with NVP-BKM120] results in increased expression of BAMBI mRNA (PMID 36139627)
- [sotorasib co-treated with trametinib co-treated with NVP-BKM120] results in decreased expression of BARX2 mRNA (PMID 36139627)
- [sotorasib co-treated with trametinib co-treated with NVP-BKM120] results in decreased expression of BATF3 mRNA (PMID 36139627)
- [trametinib co-treated with omipalisib] results in increased expression of BCL2L11 protein (PMID 22733540)
- [sotorasib co-treated with trametinib co-treated with NVP-BKM120] results in increased expression of BCL2L14 mRNA (PMID 36139627)
- [sotorasib co-treated with trametinib co-treated with NVP-BKM120] results in decreased expression of BCO2 mRNA (PMID 36139627)
- [sotorasib co-treated with trametinib co-treated with NVP-BKM120] results in decreased expression of BEX2 mRNA (PMID 36139627)
- [sotorasib co-treated with trametinib co-treated with NVP-BKM120] results in increased expression of BICDL2 mRNA (PMID 36139627)
- [sotorasib co-treated with trametinib co-treated with NVP-BKM120] results in decreased expression of BIN2 mRNA (PMID 36139627)
- [sotorasib co-treated with trametinib co-treated with NVP-BKM120] results in decreased expression of BLACAT1 mRNA (PMID 36139627)
- [sotorasib co-treated with trametinib co-treated with NVP-BKM120] results in increased expression of BLNK mRNA (PMID 36139627)
- [sotorasib co-treated with trametinib co-treated with NVP-BKM120] results in decreased expression of BMP6 mRNA (PMID 36139627)
- [sotorasib co-treated with trametinib co-treated with NVP-BKM120] results in decreased expression of BMS1P10 mRNA (PMID 36139627)
- [sotorasib co-treated with trametinib co-treated with NVP-BKM120] results in increased expression of BORCS8 mRNA (PMID 36139627)
- betulin affects the reaction [BRAF protein affects the susceptibility to [dabrafenib co-treated with trametinib]] (PMID 29950559)
- BRAF protein affects the reaction [[APS-2-79 results in increased susceptibility to trametinib] which results in increased phosphorylation of MAPK1 protein] (PMID 27556948)
- BRAF protein affects the reaction [[APS-2-79 results in increased susceptibility to trametinib] which results in increased phosphorylation of MAPK3 protein] (PMID 27556948)
- BRAF protein affects the susceptibility to [dabrafenib co-treated with trametinib] (PMID 29950559)
- fatostatin affects the reaction [BRAF protein affects the susceptibility to [dabrafenib co-treated with trametinib]] (PMID 29950559)
- trametinib affects the reaction [[BRAF protein affects the susceptibility to Vemurafenib] which affects the cleavage of SREBF1 protein] (PMID 29950559)
- trametinib affects the reaction [[BRAF protein affects the susceptibility to Vemurafenib] which affects the expression of FASN mRNA] (PMID 29950559)
- trametinib affects the reaction [[BRAF protein affects the susceptibility to Vemurafenib] which affects the phosphorylation of MAPK1 protein] (PMID 29950559)
- trametinib affects the reaction [[BRAF protein affects the susceptibility to Vemurafenib] which affects the phosphorylation of MAPK3 protein] (PMID 29950559)
- [sotorasib co-treated with trametinib co-treated with NVP-BKM120] results in increased expression of BTC mRNA (PMID 36139627)
- [sotorasib co-treated with trametinib co-treated with NVP-BKM120] results in increased expression of BTG2 mRNA (PMID 36139627)
- [sotorasib co-treated with trametinib co-treated with NVP-BKM120] results in decreased expression of C1ORF116 mRNA (PMID 36139627)
- [sotorasib co-treated with trametinib co-treated with NVP-BKM120] results in increased expression of C1R mRNA (PMID 36139627)
- [sotorasib co-treated with trametinib co-treated with NVP-BKM120] results in increased expression of C1S mRNA (PMID 36139627)
- [sotorasib co-treated with trametinib co-treated with NVP-BKM120] results in increased expression of C6ORF118 mRNA (PMID 36139627)
- [sotorasib co-treated with trametinib co-treated with NVP-BKM120] results in increased expression of C7 mRNA (PMID 36139627)
- [sotorasib co-treated with trametinib co-treated with NVP-BKM120] results in decreased expression of C7ORF57 mRNA (PMID 36139627)
- [sotorasib co-treated with trametinib co-treated with NVP-BKM120] results in decreased expression of CA9 mRNA (PMID 36139627)
- [sotorasib co-treated with trametinib co-treated with NVP-BKM120] results in increased expression of CACNA1D mRNA (PMID 36139627)
- [sotorasib co-treated with trametinib co-treated with NVP-BKM120] results in decreased expression of CACNA1F mRNA (PMID 36139627)
- [sotorasib co-treated with trametinib co-treated with NVP-BKM120] results in decreased expression of CACNB4 mRNA (PMID 36139627)
- [sotorasib co-treated with trametinib co-treated with NVP-BKM120] results in decreased expression of CALB2 mRNA (PMID 36139627)
- [sotorasib co-treated with trametinib co-treated with NVP-BKM120] results in decreased expression of CAPN12 mRNA (PMID 36139627)
- [sotorasib co-treated with trametinib co-treated with NVP-BKM120] results in increased expression of CAPN8 mRNA (PMID 36139627)
- [sotorasib co-treated with trametinib co-treated with NVP-BKM120] results in increased expression of CARD17P mRNA (PMID 36139627)
- [sotorasib co-treated with trametinib co-treated with NVP-BKM120] results in increased expression of CASP1 mRNA (PMID 36139627)
- [GNAQ gene mutant form results in increased susceptibility to [trametinib co-treated with omipalisib]] which results in increased cleavage of CASP3 protein (PMID 22733540)
- trametinib promotes the reaction [physapubescin B results in increased expression of CASP3 protein modified form] (PMID 33035574)
- [GNAQ gene mutant form results in increased susceptibility to [trametinib co-treated with omipalisib]] which results in increased cleavage of CASP7 protein (PMID 22733540)
- trametinib promotes the reaction [physapubescin B results in increased expression of CASP9 protein modified form] (PMID 33035574)
- [sotorasib co-treated with trametinib co-treated with NVP-BKM120] results in increased expression of CASTOR3P mRNA (PMID 36139627)
- [sotorasib co-treated with trametinib co-treated with NVP-BKM120] results in increased expression of CATSPERE mRNA (PMID 36139627)
- [sotorasib co-treated with trametinib co-treated with NVP-BKM120] results in decreased expression of CCDC110 mRNA (PMID 36139627)
- [sotorasib co-treated with trametinib co-treated with NVP-BKM120] results in decreased expression of CCDC144BP mRNA (PMID 36139627)
- [sotorasib co-treated with trametinib co-treated with NVP-BKM120] results in increased expression of CCDC87 mRNA (PMID 36139627)
- [sotorasib co-treated with trametinib co-treated with NVP-BKM120] results in increased expression of CCDC89 mRNA (PMID 36139627)
- [sotorasib co-treated with trametinib co-treated with NVP-BKM120] results in increased expression of CCDST mRNA (PMID 36139627)
- [sotorasib co-treated with trametinib co-treated with NVP-BKM120] results in decreased expression of CCL22 mRNA (PMID 36139627)
- [sotorasib co-treated with trametinib co-treated with NVP-BKM120] results in increased expression of CCM2L mRNA (PMID 36139627)
- [sotorasib co-treated with trametinib co-treated with NVP-BKM120] results in increased expression of CCNE2 mRNA (PMID 36139627)
- [sotorasib co-treated with trametinib co-treated with NVP-BKM120] results in decreased expression of CCR1 mRNA (PMID 36139627)
- [sotorasib co-treated with trametinib co-treated with NVP-BKM120] results in decreased expression of CD22 mRNA (PMID 36139627)
- [sotorasib co-treated with trametinib co-treated with NVP-BKM120] results in decreased expression of CD274 mRNA (PMID 36139627)
- [sotorasib co-treated with trametinib co-treated with NVP-BKM120] results in decreased expression of CD72 mRNA (PMID 36139627)
- [sotorasib co-treated with trametinib co-treated with NVP-BKM120] results in increased expression of CD74 mRNA (PMID 36139627)
- [sotorasib co-treated with trametinib co-treated with NVP-BKM120] results in increased expression of CD82 mRNA (PMID 36139627)
- [sotorasib co-treated with trametinib co-treated with NVP-BKM120] results in decreased expression of CDCP1 mRNA (PMID 36139627)
- [sotorasib co-treated with trametinib co-treated with NVP-BKM120] results in decreased expression of CDH15 mRNA (PMID 36139627)
- [sotorasib co-treated with trametinib co-treated with NVP-BKM120] results in decreased expression of CDH3 mRNA (PMID 36139627)
- [sotorasib co-treated with trametinib co-treated with NVP-BKM120] results in increased expression of CDKN1A mRNA (PMID 36139627)
- [sotorasib co-treated with trametinib co-treated with NVP-BKM120] results in decreased expression of CDKN1C mRNA (PMID 36139627)
- [sotorasib co-treated with trametinib co-treated with NVP-BKM120] results in increased expression of CENPS mRNA (PMID 36139627)
- [sotorasib co-treated with trametinib co-treated with NVP-BKM120] results in increased expression of CFAP184 mRNA (PMID 36139627)
- [sotorasib co-treated with trametinib co-treated with NVP-BKM120] results in decreased expression of CFAP45 mRNA (PMID 36139627)
- [sotorasib co-treated with trametinib co-treated with NVP-BKM120] results in decreased expression of CFAP92 mRNA (PMID 36139627)
- [sotorasib co-treated with trametinib co-treated with NVP-BKM120] results in decreased expression of CFAP96 mRNA (PMID 36139627)
- [sotorasib co-treated with trametinib co-treated with NVP-BKM120] results in increased expression of CFH mRNA (PMID 36139627)
- [sotorasib co-treated with trametinib co-treated with NVP-BKM120] results in decreased expression of CHD7 mRNA (PMID 36139627)
- [sotorasib co-treated with trametinib co-treated with NVP-BKM120] results in increased expression of CHD9NB mRNA (PMID 36139627)
- [sotorasib co-treated with trametinib co-treated with NVP-BKM120] results in increased expression of CHGB mRNA (PMID 36139627)
- [sotorasib co-treated with trametinib co-treated with NVP-BKM120] results in decreased expression of CHRM4 mRNA (PMID 36139627)
- [sotorasib co-treated with trametinib co-treated with NVP-BKM120] results in increased expression of CHRNA10 mRNA (PMID 36139627)
- [sotorasib co-treated with trametinib co-treated with NVP-BKM120] results in decreased expression of CIART mRNA (PMID 36139627)
- [sotorasib co-treated with trametinib co-treated with NVP-BKM120] results in increased expression of CIMIP2A mRNA (PMID 36139627)
- [sotorasib co-treated with trametinib co-treated with NVP-BKM120] results in decreased expression of CLDN9 mRNA (PMID 36139627)
- [sotorasib co-treated with trametinib co-treated with NVP-BKM120] results in decreased expression of CLEC2B mRNA (PMID 36139627)
- [sotorasib co-treated with trametinib co-treated with NVP-BKM120] results in increased expression of CNIH2 mRNA (PMID 36139627)
- [sotorasib co-treated with trametinib co-treated with NVP-BKM120] results in decreased expression of COL13A1 mRNA (PMID 36139627)
- [sotorasib co-treated with trametinib co-treated with NVP-BKM120] results in increased expression of COL1A2 mRNA (PMID 36139627)
- [sotorasib co-treated with trametinib co-treated with NVP-BKM120] results in increased expression of COL5A3 mRNA (PMID 36139627)
- [sotorasib co-treated with trametinib co-treated with NVP-BKM120] results in decreased expression of COL6A3 mRNA (PMID 36139627)
- [sotorasib co-treated with trametinib co-treated with NVP-BKM120] results in increased expression of COL9A2 mRNA (PMID 36139627)
- [sotorasib co-treated with trametinib co-treated with NVP-BKM120] results in increased expression of COLQ mRNA (PMID 36139627)
- [sotorasib co-treated with trametinib co-treated with NVP-BKM120] results in increased expression of COXFA4L3 mRNA (PMID 36139627)
- [sotorasib co-treated with trametinib co-treated with NVP-BKM120] results in increased expression of CPE mRNA (PMID 36139627)
- [sotorasib co-treated with trametinib co-treated with NVP-BKM120] results in increased expression of CRACR2B mRNA (PMID 36139627)
- [sotorasib co-treated with trametinib co-treated with NVP-BKM120] results in decreased expression of CREB3L1 mRNA (PMID 36139627)
- [sotorasib co-treated with trametinib co-treated with NVP-BKM120] results in decreased expression of CREB3L3 mRNA (PMID 36139627)
- [sotorasib co-treated with trametinib co-treated with NVP-BKM120] results in decreased expression of CREG2 mRNA (PMID 36139627)
- [sotorasib co-treated with trametinib co-treated with NVP-BKM120] results in decreased expression of CRYBG1 mRNA (PMID 36139627)
- [sotorasib co-treated with trametinib co-treated with NVP-BKM120] results in decreased expression of CRYM mRNA (PMID 36139627)
- [sotorasib co-treated with trametinib co-treated with NVP-BKM120] results in increased expression of CSAD mRNA (PMID 36139627)
- [sotorasib co-treated with trametinib co-treated with NVP-BKM120] results in decreased expression of CSF3 mRNA (PMID 36139627)
- [sotorasib co-treated with trametinib co-treated with NVP-BKM120] results in decreased expression of CTSC mRNA (PMID 36139627)
- [sotorasib co-treated with trametinib co-treated with NVP-BKM120] results in decreased expression of CTSL mRNA (PMID 36139627)
- [sotorasib co-treated with trametinib co-treated with NVP-BKM120] results in increased expression of CTSO mRNA (PMID 36139627)
- [sotorasib co-treated with trametinib co-treated with NVP-BKM120] results in increased expression of CX3CL1 mRNA (PMID 36139627)
- [sotorasib co-treated with trametinib co-treated with NVP-BKM120] results in increased expression of CXCL5 mRNA (PMID 36139627)
- [sotorasib co-treated with trametinib co-treated with NVP-BKM120] results in decreased expression of CXCL8 mRNA (PMID 36139627)
- [sotorasib co-treated with trametinib co-treated with NVP-BKM120] results in increased expression of CYP26B1 mRNA (PMID 36139627)
- [sotorasib co-treated with trametinib co-treated with NVP-BKM120] results in increased expression of CYP2B7P mRNA (PMID 36139627)
- [sotorasib co-treated with trametinib co-treated with NVP-BKM120] results in decreased expression of CYP2T1P mRNA (PMID 36139627)
- [sotorasib co-treated with trametinib co-treated with NVP-BKM120] results in decreased expression of DDIT4L mRNA (PMID 36139627)
- [sotorasib co-treated with trametinib co-treated with NVP-BKM120] results in decreased expression of DDX59-AS1 mRNA (PMID 36139627)
- [sotorasib co-treated with trametinib co-treated with NVP-BKM120] results in increased expression of DDX60 mRNA (PMID 36139627)
- [sotorasib co-treated with trametinib co-treated with NVP-BKM120] results in decreased expression of DENND3 mRNA (PMID 36139627)
- [sotorasib co-treated with trametinib co-treated with NVP-BKM120] results in decreased expression of DEPP1 mRNA (PMID 36139627)
- [sotorasib co-treated with trametinib co-treated with NVP-BKM120] results in decreased expression of DEPTOR mRNA (PMID 36139627)
- [sotorasib co-treated with trametinib co-treated with NVP-BKM120] results in increased expression of DHRS2 mRNA (PMID 36139627)
- [sotorasib co-treated with trametinib co-treated with NVP-BKM120] results in increased expression of DIO2 mRNA (PMID 36139627)
- [sotorasib co-treated with trametinib co-treated with NVP-BKM120] results in decreased expression of DKK3 mRNA (PMID 36139627)
- [sotorasib co-treated with trametinib co-treated with NVP-BKM120] results in decreased expression of DLC1 mRNA (PMID 36139627)
- [sotorasib co-treated with trametinib co-treated with NVP-BKM120] results in increased expression of DLEU2 mRNA (PMID 36139627)
- [sotorasib co-treated with trametinib co-treated with NVP-BKM120] results in decreased expression of DMKN mRNA (PMID 36139627)
- [sotorasib co-treated with trametinib co-treated with NVP-BKM120] results in increased expression of DNAAF8 mRNA (PMID 36139627)
- [sotorasib co-treated with trametinib co-treated with NVP-BKM120] results in decreased expression of DNAH11 mRNA (PMID 36139627)
- [sotorasib co-treated with trametinib co-treated with NVP-BKM120] results in decreased expression of DOC2B mRNA (PMID 36139627)
- [sotorasib co-treated with trametinib co-treated with NVP-BKM120] results in decreased expression of DOK3 mRNA (PMID 36139627)
- [sotorasib co-treated with trametinib co-treated with NVP-BKM120] results in increased expression of DRC3 mRNA (PMID 36139627)
- [sotorasib co-treated with trametinib co-treated with NVP-BKM120] results in increased expression of DUOX1 mRNA (PMID 36139627)
- [sotorasib co-treated with trametinib co-treated with NVP-BKM120] results in decreased expression of DUOX2 mRNA (PMID 36139627)
- [sotorasib co-treated with trametinib co-treated with NVP-BKM120] results in decreased expression of DUOXA1 mRNA (PMID 36139627)
- [sotorasib co-treated with trametinib co-treated with NVP-BKM120] results in decreased expression of DUSP4 mRNA (PMID 36139627)
- [sotorasib co-treated with trametinib co-treated with NVP-BKM120] results in decreased expression of DUSP5 mRNA (PMID 36139627)
- [sotorasib co-treated with trametinib co-treated with NVP-BKM120] results in decreased expression of DUSP6 mRNA (PMID 36139627)
- [sotorasib co-treated with trametinib co-treated with NVP-BKM120] results in increased expression of DYNC1LI2-DT mRNA (PMID 36139627)
- [sotorasib co-treated with trametinib co-treated with NVP-BKM120] results in increased expression of E2F2 mRNA (PMID 36139627)
- [sotorasib co-treated with trametinib co-treated with NVP-BKM120] results in increased expression of E2F7 mRNA (PMID 36139627)
- [sotorasib co-treated with trametinib co-treated with NVP-BKM120] results in decreased expression of ECE1-AS1 mRNA (PMID 36139627)
- [sotorasib co-treated with trametinib co-treated with NVP-BKM120] results in decreased expression of EFEMP2 mRNA (PMID 36139627)
- [sotorasib co-treated with trametinib co-treated with NVP-BKM120] results in decreased expression of EFNA3 mRNA (PMID 36139627)
- [sotorasib co-treated with trametinib co-treated with NVP-BKM120] results in increased expression of EGF mRNA (PMID 36139627)
- [sotorasib co-treated with trametinib co-treated with NVP-BKM120] results in decreased expression of EIF4E3 mRNA (PMID 36139627)
- [sotorasib co-treated with trametinib co-treated with NVP-BKM120] results in increased expression of ELF5 mRNA (PMID 36139627)
- [sotorasib co-treated with trametinib co-treated with NVP-BKM120] results in decreased expression of ELMOD1 mRNA (PMID 36139627)
- [sotorasib co-treated with trametinib co-treated with NVP-BKM120] results in decreased expression of ENO2 mRNA (PMID 36139627)
- [sotorasib co-treated with trametinib co-treated with NVP-BKM120] results in increased expression of ENO4 mRNA (PMID 36139627)
- [sotorasib co-treated with trametinib co-treated with NVP-BKM120] results in increased expression of ENPP1 mRNA (PMID 36139627)
- [sotorasib co-treated with trametinib co-treated with NVP-BKM120] results in decreased expression of ENTPD2 mRNA (PMID 36139627)
- [sotorasib co-treated with trametinib co-treated with NVP-BKM120] results in increased expression of EOLA1-DT mRNA (PMID 36139627)
- [sotorasib co-treated with trametinib co-treated with NVP-BKM120] results in decreased expression of EPAS1 mRNA (PMID 36139627)
- [sotorasib co-treated with trametinib co-treated with NVP-BKM120] results in decreased expression of EPHA3 mRNA (PMID 36139627)
- [sotorasib co-treated with trametinib co-treated with NVP-BKM120] results in decreased expression of EPHA8 mRNA (PMID 36139627)
- [sotorasib co-treated with trametinib co-treated with NVP-BKM120] results in decreased expression of EPPK1 mRNA (PMID 36139627)
